20-methyl-21,22-didehydro-20,21-dihydrobotryococcene (cpd40266) in ModelSEED biochemistry

formula C31H52, charge 0; SMILES C=CC(C)(/C=C/[C@H](C)CC/C=C(\C)CCC(C)C(=C)C)CC/C=C(\C)CCC=C(C)C; InChIKey FJYZTSTYDFHWJY-NXBLYNSFSA-N

Synonyms: (6E,10R,11E,13S,16E)-13-ethenyl-2,3,6,10,13,17,21-heptamethyl-docosa-1,6,11,16,20-pentaene; (6E,10R,11E,13S,16E)-2,3,6,10,13,17,21-heptamethyl-13-vinyldocosa-1,6,11,16,20-pentaene

ChEBI 70864

Formed in:
- S-Adenosyl-L-methionine + C30 botryococcene <=> S-Adenosyl-homocysteine + H+ + 20-methyl-21,22-didehydro-20,21-dihydrobotryococcene (rxn50297)
Consumed in:
- S-Adenosyl-L-methionine + 20-methyl-21,22-didehydro-20,21-dihydrobotryococcene <=> S-Adenosyl-homocysteine + H+ + 3,20-dimethyl-1,2,21,22-tetradehydro-2,3,20,21-tetrahydrobotryococcene (rxn50296)